Organism: Oenococcus oeni (strain ATCC BAA-331 / PSU-1)

Sub-pathway: N-acetyl-alpha-D-glucosamine 1-phosphate from alpha-D-glucosamine 6-phosphate (route II)
Step 2 of 2: Bifunctional protein GlmU, gene glmU (OEOE_1542), UniProt Q04DS4, EC 2.7.7.23, 2.3.1.157
  alpha-D-glucosamine 1-phosphate + acetyl-CoA = N-acetyl-alpha-D-glucosamine 1-phosphate + CoA + H(+) [RHEA:13725]
  N-acetyl-alpha-D-glucosamine 1-phosphate + UTP + H(+) = UDP-N-acetyl-alpha-D-glucosamine + diphosphate [RHEA:13509]
  Cofactors: Mg(2+)
  Location: Cytoplasm
  Function: Catalyzes the last two sequential reactions in the de novo biosynthetic pathway for UDP-N-acetylglucosamine (UDP-GlcNAc). The C-terminal domain catalyzes the transfer of acetyl group from acetyl coenzyme A to glucosamine-1-phosphate (GlcN-1-P) to produce N-acetylglucosamine-1-phosphate (GlcNAc-1-P), which is converted into UDP-GlcNAc by the transfer of uridine 5-monophosphate (from uridine 5-triphosphate), a reaction catalyzed by the N-terminal domain.
  Evidence for the pathway: by sequence model

Sub-pathway: UDP-N-acetyl-alpha-D-glucosamine from N-acetyl-alpha-D-glucosamine 1-phosphate
Step 1 of 1: Bifunctional protein GlmU, gene glmU (OEOE_1542), UniProt Q04DS4, EC 2.7.7.23, 2.3.1.157
  alpha-D-glucosamine 1-phosphate + acetyl-CoA = N-acetyl-alpha-D-glucosamine 1-phosphate + CoA + H(+) [RHEA:13725]
  N-acetyl-alpha-D-glucosamine 1-phosphate + UTP + H(+) = UDP-N-acetyl-alpha-D-glucosamine + diphosphate [RHEA:13509]
  Cofactors: Mg(2+)
  Location: Cytoplasm
  Evidence for the pathway: by sequence model

Pathway: UDP-N-acetyl-alpha-D-glucosamine biosynthesis (nucleotide-sugar biosynthesis) in Oenococcus oeni (strain ATCC BAA-331 / PSU-1).
